Organism: Drosophila melanogaster

Ligands in cell-cell communication lists:
bnl: listed by FlyPhoneDB, FlyPhoneDB2; FGFR signaling pathway; high rank; annotation
pyr: listed by FlyPhoneDB, FlyPhoneDB2; FGFR signaling pathway; high rank; annotation
ths: listed by FlyPhoneDB, FlyPhoneDB2; FGFR signaling pathway; high rank; annotation
BthD (Selenoprotein BthD): listed by FlyPhoneDB2; other; low rank; prediction
Ccn: listed by FlyPhoneDB2; other; moderate rank; prediction
Drs (Drosomycin): listed by FlyPhoneDB2; other; low rank; prediction
Hsp83 (Heat shock protein 83): listed by FlyPhoneDB2; other; moderate rank; prediction
Timp (Tissue inhibitor of metalloproteinase): listed by FlyPhoneDB2; other; moderate rank; prediction
dpp (Protein decapentaplegic): listed by FlyPhoneDB2; other; low rank; prediction

Receptor: htl
Protein name: Fibroblast growth factor receptor homolog 1